Pathway figure: Proposed dysregulated miR-125b-1 signal pathway involved in SCC
Paper: Loss of miR-125b-1 contributes to head and neck cancer development by dysregulating TACSTD2 and MAPK pathway. H Nakanishi, et al. Oncogene. ;33(6):702-712. PMC4294274, F9
Candidate Homo sapiens genes, from OCR of the figure and alias matching: MAPK8, MAPK14, MYC, MAPK12, MAPK9, MAPK10, MAPK1, TACSTD2, MAPK13, MAPK11, MAPK3
